Reaction: ADP-alpha-D-glucose + Protein = alpha-D-Glucosyl-protein + ADP
Not balanced or not checked.
Compounds:
- ADP-alpha-D-glucose (MNXM1105977; chebi:57498), C16H23N5O15P2, charge -2, SMILES NC1=NC=NC2=C1N=CN2[C@@H]1O[C@H](COP(=O)([O-])OP(=O)([O-])O[C@H]2O[C@H](CO)[C@@H](O)[C@H](O)[C@H]2O)[C@@H](O)[C@H]1O
- Protein (MNXM733321; keggC:C00017), C4H6N2O3*2, charge 0, SMILES [*][C@H](N)C(=O)N[C@@H]([*])C(=O)O
- alpha-D-Glucosyl-protein (MNXM16900; keggC:C01140), C6H11O6*, charge 0, SMILES [*]O[C@H]1O[C@H](CO)[C@@H](O)[C@H](O)[C@H]1O
- ADP (MNXM40333; chebi:456216), C10H12N5O10P2, charge -3, SMILES NC1=NC=NC2=C1N=CN2[C@@H]1O[C@H](COP(=O)([O-])OP(=O)([O-])[O-])[C@@H](O)[C@H]1O

The same reaction in each source database:
- KEGG: ADP-glucose + Protein <=> ADP + alpha-D-Glucosyl-protein

Names: ADPglucose:protein 4-alpha-D-glucosyltransferase; alpha-1,4-glucan-protein synthase (ADP-forming)
EC numbers: 2.4.1.113 (alpha-1,4-glucan-protein synthase (ADP-forming))
Source identifiers: KEGG R02420
MetaNetX MNXR147654
